A biochemical reaction

Equation:
Cholesterol-5beta,6beta-epoxide + H2O <=> 3beta,5alpha,6beta-Cholestanetriol

Compounds:
* H2O (C00001, H2O)
* Cholesterol-5beta,6beta-epoxide (C05418, C27H46O2)
* 3beta,5alpha,6beta-Cholestanetriol (C05425, C27H48O3)

Substrate-product pairs:
* Cholesterol-5beta,6beta-epoxide / 3beta,5alpha,6beta-Cholestanetriol (RC01215)

Name of this reaction: 5,6beta-epoxy-5beta-cholestan-3beta-ol hydrolase
KEGG reaction R04792

Enzymes:
* cholesterol-5,6-oxide hydrolase (EC 3.3.2.11)

Cross-references:
* RHEA: 15116
